toxin coregulated pilus biosynthesis outer membrane protein C
KEGG ortholog K10932
Symbol: tcpC

## Pathways
* Vibrio cholerae infection (map05110)
* Biofilm formation - Vibrio cholerae (map05111)

## Modules
* Vibrio cholerae pathogenicity signature, toxin coregulated pilus (M00852)

## Functional classification
* KEGG Orthology (KO) > Brite Hierarchies > Protein families: signaling and cellular processes > Secretion system
* Secretion system > Type II secretion system > Toxin co-regulated pilus biosynthesis protein

## References
* Ogierman MA and Manning PA. TCP pilus biosynthesis in Vibrio cholerae O1: gene sequence of tcpC encoding an outer membrane lipoprotein. FEMS Microbiol Lett 76:179-84 (1992) PMID:1358749
